Tyrosine-protein kinase Lyn (gene LYN, UniProt P07948, HMDBP13811); also called Lck/Yes-related novel protein tyrosine kinase, V-yes-1 Yamaguchi sarcoma viral related oncogene homolog, p53Lyn, p56Lyn

Organism: Homo sapiens
EC: 2.7.10.2
Specific function: Non-receptor tyrosine-protein kinase that transmits signals from cell surface receptors and plays an important role in the regulation of innate and adaptive immune responses, hematopoiesis, responses to growth factors and cytokines, integrin signaling, but also responses to DNA damage and genotoxic agents. Functions primarily as negative regulator, but can also function as activator, depending on the context. Required for the initiation of the B-cell response, but also for its down-regulation and termination. Plays an important role in the regulation of B-cell differentiation, proliferation, survival and apoptosis, and is important for immune self-tolerance. Acts downstream of several immune receptors, including the B-cell receptor, CD79A, CD79B, CD5, CD19, CD22, FCER1, FCGR2, FCGR1A, TLR2 and TLR4. Plays a role in the inflammatory response to bacterial lipopolysaccharide. Mediates the responses to cytokines and growth factors in hematopoietic progenitors, platelets, erythrocytes, and in mature myeloid cells, such as dendritic cells, neutrophils and eosinophils. Acts downstream of EPOR, KIT, MPL, the chemokine receptor CXCR4, as well as the receptors for IL3, IL5 and CSF2. Plays an important role in integrin signaling. Regulates cell proliferation, survival, differentiation, migration, adhesion, degranulation, and cytokine release. Down-regulates signaling pathways by phosphorylation of immunoreceptor tyrosine-based inhibitory motifs (ITIM), that then serve as binding sites for phosphatases, such as PTPN6/SHP-1, PTPN11/SHP-2 and INPP5D/SHIP-1, that modulate signaling by dephosphorylation of kinases and their substrates. Phosphorylates LIME1 in response to CD22 activation. Phosphorylates BTK, CBL, CD5, CD19, CD72, CD79A, CD79B, CSF2RB, DOK1, HCLS1, LILRB3/PIR-B, MS4A2/FCER1B, SYK and TEC. Promotes phosphorylation of SIRPA, PTPN6/SHP-1, PTPN11/SHP-2 and INPP5D/SHIP-1. Mediates phosphorylation of the BCR-ABL fusion protein. Required for rapid phosphorylation of FER in response to FCER1 activation. Mediates KIT phosphorylation. Acts as an effector of EPOR (erythropoietin receptor) in controlling KIT expression and may play a role in erythroid differentiation during the switch between proliferation and maturation. Depending on the context, activates or inhibits several signaling cascades. Regulates phosphatidylinositol 3-kinase activity and AKT1 activation. Regulates activation of the MAP kinase signaling cascade, including activation of MAP2K1/MEK1, MAPK1/ERK2, MAPK3/ERK1, MAPK8/JNK1 and MAPK9/JNK2. Mediates activation of STAT5A and/or STAT5B. Phosphorylates LPXN on 'Tyr-72'. Kinase activity facilitates TLR4-TLR6 heterodimerization and signal initiation. Phosphorylates SCIMP on 'Tyr-107'; this enhances binding of SCIMP to TLR4, promoting the phosphorylation of TLR4, and a selective cytokine response to lipopolysaccharide in macrophages (By similarity). Phosphorylates CLNK (By similarity).
Domains: SH2 (PF00017), SH3_1 (PF00018), Pkinase_Tyr (PF07714)

Associated metabolites:
Lipopolysaccharide

Pathways:
B cell receptor signaling pathway (map04662); Chemokine signaling pathway (map04062); Epithelial cell signaling in Helicobacter pylori infection (map05120); Epstein-Barr virus infection (map05169); Fc epsilon RI signaling pathway (map04664); Fc gamma R-mediated phagocytosis (map04666); Kaposi sarcoma-associated herpesvirus infection (map05167); Lipid and atherosclerosis (map05417); Long-term depression (map04730); NF-kappa B signaling pathway (map04064); Platelet activation (map04611); Viral carcinogenesis (map05203)

Gene Ontology:
Biological process: response to drug; innate immune response; viral reproduction; cell differentiation; response to organic cyclic compound; regulation of cytokine production; positive regulation of cell proliferation; intracellular signal transduction; cellular response to retinoic acid; negative regulation of cell proliferation; platelet activation; platelet degranulation; cellular response to extracellular stimulus; response to amino acid stimulus; neuron projection development; response to DNA damage stimulus; response to toxin; response to axon injury; signal transduction; negative regulation of MAP kinase activity; blood coagulation; leukocyte migration; response to insulin stimulus; positive regulation of phosphatidylinositol 3-kinase cascade; B cell receptor signaling pathway; positive regulation of cellular component movement; protein phosphorylation; cellular response to heat; negative regulation of ERK1 and ERK2 cascade; toll-like receptor 4 signaling pathway; positive regulation of cell migration; positive regulation of protein phosphorylation; regulation of protein phosphorylation; negative regulation of inflammatory response to antigenic stimulus; response to hormone stimulus; erythrocyte differentiation; response to carbohydrate stimulus; positive regulation of neuron projection development; positive regulation of Ras protein signal transduction; negative regulation of protein phosphorylation; negative regulation of myeloid leukocyte differentiation; lipopolysaccharide-mediated signaling pathway; regulation of B cell apoptotic process; ephrin receptor signaling pathway; regulation of cell adhesion mediated by integrin; T cell costimulation; JAK-STAT cascade involved in growth hormone signaling pathway; regulation of B cell receptor signaling pathway; peptidyl-tyrosine phosphorylation; regulation of ERK1 and ERK2 cascade; regulation of mast cell activation; transmembrane receptor protein tyrosine kinase signaling pathway; protein autophosphorylation; negative regulation of B cell proliferation; negative regulation of immune response; positive regulation of mast cell proliferation; positive regulation of phosphatidylinositol 3-kinase activity; adaptive immune response; negative regulation of toll-like receptor 2 signaling pathway; positive regulation of glial cell proliferation; negative regulation of toll-like receptor 4 signaling pathway; stimulatory C-type lectin receptor signaling pathway; regulation of platelet aggregation; B cell homeostasis; dendritic cell differentiation; Fc receptor mediated inhibitory signaling pathway; Fc receptor mediated stimulatory signaling pathway; Fc-epsilon receptor signaling pathway; Fc-gamma receptor signaling pathway involved in phagocytosis; histamine secretion by mast cell; immune response-regulating cell surface receptor signaling pathway; negative regulation of intracellular signal transduction; negative regulation of mast cell proliferation; oligodendrocyte development; positive regulation of aspartic-type endopeptidase activity involved in amyloid precursor protein catabolic process; positive regulation of dendritic cell apoptotic process; positive regulation of Fc receptor mediated stimulatory signaling pathway; positive regulation of oligodendrocyte progenitor proliferation; positive regulation of stress-activated protein kinase signaling cascade; positive regulation of tyrosine phosphorylation of STAT protein; regulation of erythrocyte differentiation; regulation of mast cell degranulation; regulation of monocyte chemotaxis; regulation of release of sequestered calcium ion into cytosol; response to sterol depletion; tolerance induction to self antigen
Cellular component: mitochondrial intermembrane space; cytosol; cytoplasm; extracellular vesicular exosome; plasma membrane; nucleus; membrane raft; Golgi apparatus; perinuclear region of cytoplasm; intracellular membrane-bounded organelle; mitochondrial crista; postsynaptic density; adherens junction; extrinsic to internal side of plasma membrane; glutamatergic synapse; integrin alpha2-beta1 complex; postsynaptic specialization, intracellular component
Molecular function: ATP binding; receptor binding; enzyme binding; kinase activity; SH3 domain binding; platelet-derived growth factor receptor binding; transmembrane receptor protein tyrosine kinase activity; protein tyrosine kinase activity; ion channel binding; integrin binding; ubiquitin protein ligase binding; non-membrane spanning protein tyrosine kinase activity; ephrin receptor binding; phosphoprotein binding; gamma-tubulin binding; glycosphingolipid binding; phosphorylation-dependent protein binding

References:
PMID 15489334, PMID 15592455, PMID 18669648, PMID 18691976, PMID 19369195, PMID 18088087, PMID 17344846, PMID 11306681, PMID 20534535, PMID 2247464, PMID 19718658, PMID 3561390, PMID 8125304, PMID 1510669, PMID 7895172, PMID 10891478, PMID 11517336, PMID 12750561, PMID 15173188, PMID 16467205, PMID 17233630, PMID 18817770, PMID 18802065, PMID 11955060, PMID 16155203, PMID 19857964, PMID 10362357, PMID 20068231, PMID 23186163, PMID 24275569, PMID 20037584, PMID 25944712, PMID 21406692, PMID 19807924, PMID 21930792, PMID 7687428, PMID 7682714, PMID 8064233, PMID 7935444, PMID 9171348, PMID 9232445, PMID 9341198, PMID 10574931, PMID 10748115, PMID 11825908, PMID 12496276, PMID 14726379, PMID 16129412, PMID 15795233, PMID 16920712, PMID 17640867, PMID 17977829, PMID 18056483, PMID 18070987, PMID 18235045, PMID 18577747, PMID 15220000, PMID 15489917, PMID 15664155, PMID 16801133, PMID 18772004, PMID 25255805